The 22q11.2 microdeletion: fifteen years of insights into the genetic and neural complexity of psychiatric disorders
The 22q11.2 microdeletion: fifteen years of insights into the genetic and neural complexity of psychiatric disorders. Liam J. Drew, et al. Int J Dev Neurosci. ;29(3):259-281. PMC3074020, F2

Both the Dgcr8 and mir-185 genes are located within the 1.5-Mb microdeletion region within chromosome 22q11.2 and the equivalent region of mouse chromosome 16. Hence, they are hemizygous in the microdeletion syndrome. This deficit results in a reduction in the levels of a subset of mature miRNAs (red, blue) in both PFC and HPC in Df(16)A+/− mice. mir-185 expression is particularly affected due to the combination of hemizygosity and reduced synthesis due to Dgcr8 hemizygosity, hence its down-regulation is stronger than other miRNAs (indicated by a thicker arrow). Partial reduction in miRNA levels can affect mRNA and protein levels of target genes. Moreover, since target mRNAs can be regulated by the combinational control of more than one miRNA, the level of repression achieved may be highly sensitive to the amount and types of available miRNA complexes. Therefore, miRNA dysregulation is a molecular pathway strongly affected in 22q11.2DS. For example, target genes may be upregulated due to reduction of miRNAs affected by the Dgcr8 deficiency (bottom left), due to reduction of miRNA genes removed by the 22q11.2 microdeletion (mir-185 within the 1.5-MB minimal region is shown as an example here, bottom right), or due to a combination of both (bottom middle). The alteration of target gene expression patterns could result in a number of phenotypic abnormalities controlled by these target genes.
